Candidate Homo sapiens genes, from OCR of the figure and alias matching: MAPK9, SETD2, VEGFB, MAPK8, JUN, VEGFC, VEGFA, MAPK10, PGF, VEGFD

Caption: The C-terminal activation regions (CTARs) in the cytoplasmic C-terminus of LMP1, which directly bind TNF receptor-associated factors (TRAFs), constitutively engage the JNKs signaling pathways. JNKs induces synthesis of the HIF-1 protein through its downstream target, c-Jun. Further, HIF-1 activates the expression and secretion of vascular endothelial growth factor (VEGF) by the specific binding of HIF-1 to the hypoxia-responsive element (HRE). Then, VEGF increases angiogenesis and radioresistance. Knocking down expression of LMP1 with DZ1 will inhibit angiogenesis and enhance radiosensitivity through this pathway in NPC.
Paper: EBV-LMP1 targeted DNAzyme enhances radiosensitivity by inhibiting tumor angiogenesis via the JNKs/HIF-1 pathway in nasopharyngeal carcinoma. Lifang Yang, et al. Oncotarget. 2015 Mar 20;6(8):5804-5817. PMC4467403, F7
Pathway figure: EBV-LMP1 targeted DNAzyme enhances radiosensitivity by inhibiting tumor angiogenesis via the JNKs/HIF-1 pathway in nasopharyngeal carcinoma
